RTN2 (SGD:S000002363)
GO-CAM causal activity model. Organism: Saccharomyces cerevisiae S288C.

Annotated activities:
- RTN2 acts in endoplasmic reticulum tubular network maintenance [genetic interaction: PMID 21502358]
- RTN2 acts in endoplasmic reticulum tubular network organization [genetic interaction: PMID 18442980]
- RTN2 acts in response to endoplasmic reticulum stress [genetic interaction: PMID 27117666]
- RTN2 has no recorded molecular function [no data found: GO_REF:0000015]
- RTN2 acts in endoplasmic reticulum inheritance [genetic interaction: PMID 27117666]
- RTN2 acts in ER-dependent peroxisome organization [genetic interaction: PMID 27129769]
Other statements:
- RTN2 (located in cell periphery) [high throughput direct assay: PMID 26928762]
- RTN2 (located in cortical endoplasmic reticulum) [direct assay: PMID 17905927]
- RTN2 (located in cytoplasm) [high throughput direct assay: PMID 22842922]
- RTN2 (located in endoplasmic reticulum tubular network) [direct assay: PMID 16469703]
- RTN2 (located in endoplasmic reticulum) [high throughput direct assay: PMID 14562095]
- RTN2 (located in nucleus) [high throughput direct assay: PMID 22842922]